A compound

Properties
* Formula: C12H20N2O4S
* Exact mass: 288.1144
* Mol weight: 288.37

Name of this compound: R-Soterenol
KEGG compound C11769

Cross-references
* PubChem: 13933
* NIKKAJI: J2.777.542J
